# Ifna11
Organism: Mus musculus
Protein name: Interferon alpha-11

Receptors in cell-cell communication lists:
- Ifnar1+Ifnar2: listed by CellChatDB v2, LIANA mouse consensus; IFN-I signalling; secreted signaling; KEGG: mmu04060
- Ifnar1 (Interferon alpha/beta receptor 1): listed by OmniPath ligrecextra; stimulation; PMID 21856167, 8181059, 1834641, 17174979, 7623815, 11698684, 7592797, 21854986, 7932753, 23331499, 9334213
- Ifnar2 (Interferon alpha/beta receptor 2): listed by OmniPath ligrecextra; stimulation; PMID 10984492, 10395669, 10339405, 11278538, 21856167, 11888273, 17001036, 17174979, 21854986, 7623815, 11698684, 8969169, 20496919, 8181059, 21819146, 18027911, 23331499